# PdxQ2 - Sphingomonadales

Organism: Sphingomonadales
Source: RegPrecise 3
Regulator type: Transcription factor
Genomes: Zymomonas mobilis subsp. mobilis ZM4 (2 genes); Sphingomonas wittichii RW1 (5 genes)
Most common sites: TATAGTGTCAC-(0)-ATTACACTTTT, AAAAGTGTAAT-(0)-GTGACACTATA, CATATTGTCAC-(1)-GTGACATTAAA, TTTAATGTCAC-(1)-GTGACAATATG

Regulated gene orthologs, most conserved first:
- pdxQ2 (Transcriptional regulator, GntR/MocR family): 2 of 2 genomes (ZMO1944, Swit_4755)
- phzF (Phenazine biosynthesis protein PhzF): 2 of 2 genomes (ZMO1945, Swit_4752)
- pdxH (Pyridoxamine 5'-phosphate oxidase (EC 1.4.3.5)): 1 of 2 genomes (Swit_4754)
- ELI_13440 (Cobalt-zinc-cadmium resistance protein): 1 of 2 genomes (Swit_4753)
- PF01810 (Transporter, LysE family): 1 of 2 genomes (Swit_4757)

Biological process: Pyridoxine/pyridoxal homeostasis; Metabolite transport
Effector: Pyridoxal-5-phosphate
Regulator family: GntR/MocR
